CCR5
Organism: Homo sapiens

Complexes listed under this subunit:
1. CCR5 x2 [PDB; PDB:4mbs, PDB:6akx]